D-tagatose 6-phosphate degradation in Escherichia coli O81 (strain ED1a)

Class: Carbohydrate metabolism

Sub-pathway: D-glyceraldehyde 3-phosphate and glycerone phosphate from D-tagatose 6-phosphate
Step 2 of 2: D-tagatose-1,6-bisphosphate aldolase subunit KbaY, gene kbaY (ECED1_3801), UniProt B7N0S6, EC 4.1.2.40
  D-tagatofuranose 1,6-bisphosphate = D-glyceraldehyde 3-phosphate + dihydroxyacetone phosphate [RHEA:22948]
  Cofactors: Zn(2+)
  Evidence for the pathway: by sequence model
Step 2 of 2: D-tagatose-1,6-bisphosphate aldolase subunit KbaZ, gene kbaZ (ECED1_3794), UniProt B7N362
  Function: Component of the tagatose-1,6-bisphosphate aldolase KbaYZ that is required for full activity and stability of the Y subunit. Could have a chaperone-like function for the proper and stable folding of KbaY. When expressed alone, KbaZ does not show any aldolase activity.
  Evidence for the pathway: by sequence model
